A compound

[Reactions]
* Undecaprenyl phosphate alpha-L-Ara4N + KDO2-lipid IVA <=> this compound + di-trans,poly-cis-Undecaprenyl phosphate (R09774, EC 2.4.2.43)

The compound described above: alpha-Kdo-(2->4)-alpha-Kdo-(2->6)-[4-P-L-Ara4N]-lipid IVA
KEGG compound C19883
